MNXR112591: R09154

Reaction: chloride + 1,1-Dichloroethane = 1,1,1-trichloroethane
Not balanced or not checked.
Compounds:
- chloride (MNXM735978; chebi:17996), Cl, charge -1, SMILES [Cl-]
- 1,1-Dichloroethane (MNXM9520; chebi:81599), C2H4Cl2, charge 0, SMILES CC(Cl)Cl
- 1,1,1-trichloroethane (MNXM9519; chebi:36015), C2H3Cl3, charge 0, SMILES CC(Cl)(Cl)Cl
EC numbers: 1.97.1.-

The same reaction in each source database:
- KEGG R09154: 1,1,1-Trichloroethane <=> 1,1-Dichloroethane + Hydrochloric acid
- ModelSEED rxn16016 (R09154): H+ + 1,1,1-Trichloroethane = Cl- + 1,1-Dichloroethane
